Category: Metachromatic Leukodystrophy, Adult-Type (disorder)
Organism: Homo sapiens
Source: DisGeNet, disease

Members (2):
- ARSA, PSAP